# ech hydrogenase subunit B
KEGG ortholog K14087
Symbol: echB
